Organism: Burkholderia mallei (strain ATCC 23344)

Member: tRNA (guanine-N(7)-)-methyltransferase, gene trmB (BMA2167), UniProt Q62HT7, EC 2.1.1.33
  guanosine(46) in tRNA + S-adenosyl-L-methionine = N(7)-methylguanosine(46) in tRNA + S-adenosyl-L-homocysteine [RHEA:42708]
  Function: Catalyzes the formation of N(7)-methylguanine at position 46 (m7G46) in tRNA.
  Evidence for the pathway: by sequence model

Pathway: N(7)-methylguanine-tRNA biosynthesis (trna modification) in Burkholderia mallei (strain ATCC 23344).
